Causal activity model. Organism: Saccharomyces cerevisiae S288C.

1. allantoinase activity, enabled by DAL1 [GO_REF:0000123]
   water + (S)-(+)-allantoin => hydron + allantoate [GO_REF:0000123]
   occurs in: cytosol [GO_REF:0000123]
   part of: allantoin catabolic process [GO_REF:0000123]
   provides input for step 2 (DAL2 allantoicase activity) [GO_REF:0000123]

2. allantoicase activity, enabled by DAL2 [GO_REF:0000123]
   water + allantoate => urea + (-)-ureidoglycolate [GO_REF:0000123]
   occurs in: cytosol [GO_REF:0000123]
   part of: allantoin catabolic process [GO_REF:0000123]
   provides input for step 3 (DAL3 ureidoglycolate lyase activity) [GO_REF:0000123]

3. ureidoglycolate lyase activity, enabled by DAL3 [GO_REF:0000123]
   (-)-ureidoglycolate => urea + glyoxylate [GO_REF:0000123]
   occurs in: cytosol [GO_REF:0000123]
   part of: allantoin catabolic process [GO_REF:0000123]
   provides input for step 4 (DUR12 urea carboxylase activity) [GO_REF:0000123]

4. urea carboxylase activity, enabled by DUR12 [GO_REF:0000123]
   water + urea + carbon dioxide + ATP(4-) => hydron + urea-1-carboxylate + hydrogenphosphate + ADP(3-) [GO_REF:0000123]
   occurs in: cytosol [GO_REF:0000123]
   part of: allantoin catabolic process [GO_REF:0000123]
   provides input for step 5 (DUR12 allophanate hydrolase activity) [GO_REF:0000123]

5. allophanate hydrolase activity, enabled by DUR12 [GO_REF:0000123]
   water + hydron + urea-1-carboxylate => carbon dioxide + ammonium [GO_REF:0000123]
   occurs in: cytosol [GO_REF:0000123]
   part of: allantoin catabolic process [GO_REF:0000123]

Gene products: DAL1, DAL2, DAL3, DUR12

Model: superpathway of allantoin degradation in yeast